RHEA:72351: glycocholate(out) + glutarate(in) = glycocholate(in) + glutarate(out)

Left side:
- glycocholate (outside): CHEBI:29746; formula C26H42NO6, charge -1; SMILES C[C@H](CCC(=O)NCC(=O)[O-])[C@H]1CC[C@H]2[C@@H]3[C@H](O)C[C@@H]4C[C@H](O)CC[C@]4(C)[C@H]3C[C@H](O)[C@]12C
- glutarate [glutarate(2−)] (inside): CHEBI:30921; formula C5H6O4, charge -2; SMILES O=C([O-])CCCC(=O)[O-]
Right side:
- glycocholate (inside): CHEBI:29746; formula C26H42NO6, charge -1; SMILES C[C@H](CCC(=O)NCC(=O)[O-])[C@H]1CC[C@H]2[C@@H]3[C@H](O)C[C@@H]4C[C@H](O)CC[C@]4(C)[C@H]3C[C@H](O)[C@]12C
- glutarate [glutarate(2−)] (outside): CHEBI:30921; formula C5H6O4, charge -2; SMILES O=C([O-])CCCC(=O)[O-]
Reaction SMILES (left to right): [H][C@@]12C[C@H](O)CC[C@]1(C)[C@@]1([H])C[C@H](O)[C@@]3(C)[C@@]([H])(CC[C@]3([H])[C@H](C)CCC(=O)NCC(=O)[O-])[C@]1([H])[C@H](O)C2.O=C([O-])CCCC(=O)[O-]>>[H][C@@]12C[C@H](O)CC[C@]1(C)[C@@]1([H])C[C@H](O)[C@@]3(C)[C@@]([H])(CC[C@]3([H])[C@H](C)CCC(=O)NCC(=O)[O-])[C@]1([H])[C@H](O)C2.O=C([O-])CCCC(=O)[O-]
Status: approved, transport across a membrane, chemically balanced.

Enzymes curated in Swiss-Prot (4 proteins, 4 organisms):
- Homo sapiens (Human): SLC22A24, Steroid transmembrane transporter SLC22A24 (Q8N4F4; experimental; PMID:31553721)
- Equus caballus (Horse): SLC22A24, Steroid transmembrane transporter SLC22A24 (A0A3Q2IDB4; by similarity)
- Oryctolagus cuniculus (Rabbit): SLC22A24, Steroid transmembrane transporter SLC22A24 (G1SZD9; by similarity)
- Pongo abelii (Sumatran orangutan) (Pongo pygmaeus abelii): SLC22A24, Steroid transmembrane transporter SLC22A24 (Q5RC45; by similarity)

Literature: PMID:31553721
